EC 2.1.1.114: polyprenyldihydroxybenzoate methyltransferase

Reaction catalysed:
- a 3,4-dihydroxy-5-(all-trans-polyprenyl)benzoate + S-adenosyl-L-methionine = a 4-hydroxy-3-methoxy-5-(all-trans-polyprenyl)benzoate + S-adenosyl-L-homocysteine + H(+)
Other names: 3,4-dihydroxy-5-hexaprenylbenzoate methyltransferase; DHHB methyltransferase; DHHB-Mt; DHHB O-methyltransferase; dihydroxyhexaprenylbenzoate methyltransferase
Comments:
- This enzyme is involved in ubiquinone biosynthesis.
- Ubiquinones from different organisms have a different number of prenyl units (for example, ubiquinone-6 in Saccharomyces, ubiquinone-9 in rat and ubiquinone-10 in human), and thus the natural substrate for the enzymes from different organisms has a different number of prenyl units.
- However, the enzyme usually shows a low degree of specificity regarding the number of prenyl units.
- For example, the human COQ3 enzyme can restore biosynthesis of ubiquinone-6 in coq3 deletion mutants of yeast.
- The enzymes from yeast and rat also catalyze the methylation of 3-demethylubiquinol-6 and 3-demethylubiquinol-9, respectively (this activity is classified as EC 2.1.1.64).
Class: Transferases (EC 2.-.-.-) > Transferring one-carbon groups (EC 2.1.-.-) > Methyltransferases (EC 2.1.1.-)
Rhea reactions: 3,4-dihydroxy-5-(all-trans-hexaprenyl)benzoate + S-adenosyl-L-methionine = 4-hydroxy-3-methoxy-5-(all-trans-hexaprenyl)benzoate + S-adenosyl-L-homocysteine + H(+) (RHEA:14121); a 3,4-dihydroxy-5-(all-trans-polyprenyl)benzoate + S-adenosyl-L-methionine = a 4-hydroxy-3-methoxy-5-(all-trans-polyprenyl)benzoate + S-adenosyl-L-homocysteine + H(+) (RHEA:44452); 3,4-dihydroxy-5-(all-trans-heptaprenyl)benzoate + S-adenosyl-L-methionine = 4-hydroxy-3-methoxy-5-(all-trans-heptaprenyl)benzoate + S-adenosyl-L-homocysteine + H(+) (RHEA:44480); 3,4-dihydroxy-5-(all-trans-octaprenyl)benzoate + S-adenosyl-L-methionine = 4-hydroxy-3-methoxy-5-(all-trans-octaprenyl)benzoate + S-adenosyl-L-homocysteine + H(+) (RHEA:44484); 3,4-dihydroxy-5-(all-trans-nonaprenyl)benzoate + S-adenosyl-L-methionine = 4-hydroxy-3-methoxy-(5-all-trans-nonaprenyl)benzoate + S-adenosyl-L-homocysteine + H(+) (RHEA:44488); 3,4-dihydroxy-5-(all-trans-decaprenyl)benzoate + S-adenosyl-L-methionine = 4-hydroxy-3-methoxy-5-(all-trans-decaprenyl)benzoate + S-adenosyl-L-homocysteine + H(+) (RHEA:44492)
Cofactors recorded on its proteins: Mg(2+) (9)
Pathways recorded on its proteins:
- Cofactor biosynthesis; ubiquinone biosynthesis (9)

Swiss-Prot proteins (9 in 9 organisms):
- Arabidopsis thaliana (Mouse-ear cress): COQ3 (O49354)
- Bos taurus (Bovine): COQ3 (Q3T131)
- Candida albicans (Yeast): COQ3 (O93995)
- Dictyostelium discoideum (Social amoeba): coq3 (Q54XD0)
- Homo sapiens (Human): COQ3 (Q9NZJ6)
- Mus musculus (Mouse): Coq3 (Q8BMS4)
- Rattus norvegicus (Rat): Coq3 (Q63159)
- Saccharomyces cerevisiae (strain ATCC 204508 / S288c) (Baker's yeast): COQ3 (P27680)
- Schizosaccharomyces pombe (strain 972 / ATCC 24843) (Fission yeast): coq3 (O74421)
